Organism: Alternaria solani 548
Core enzymes: HR-PKS

Genes, in cluster order
- pksF (BAE80697.1): polyketide synthase PKSF

References: PMID 16642517, doi:10.1002/cbic.200600034

The cluster makes aslanipyrone/aslaniol (FunBGCs FBGC00318).